NEDD4-model1
Organism: Homo sapiens
Type: Gene Ontology causal activity model
Gene products: NEDD4, POLR2A

Activities:
1. ubiquitin-protein transferase activity, enabled by NEDD4 [direct assay, mutant phenotype: PMID 17996703]
   input: POLR2A [PMID 17996703]
   occurs in: nucleus [PMID 17996703]
   part of: ubiquitin-dependent protein catabolic process (part of DNA damage response) [PMID 17996703]
   indirectly negatively regulates (-) step 2 (RNA polymerase II, core complex DNA-directed RNA polymerase activity) [direct assay, mutant phenotype: PMID 17996703]

2. DNA-directed RNA polymerase activity, enabled by RNA polymerase II, core complex (made of POLR2A) [direct assay: PMID 9852112]
   occurs in: nucleus [PMID 17996703]
   part of: transcription by RNA polymerase II [PMID 9852112]